Relations of Homo sapiens GK5 in Comparative Toxicogenomics Database, through Pathway Commons
Pathway Commons computed the links between genes from records about chemicals. Many just mean that two genes share a chemical or a treatment in the cited papers.

GK5 has its expression controlled by NOG [PMID 27188386].
GK5 is affected by N(alpha)-methyl-L-tryptophan [PMID 31054353]; Resveratrol [PMID 23557933]; Zinc deficiency [PMID 22171008]; acrylamide [PMID 32763439]; amiodarone [PMID 19774075]; benzo[a]pyrene [PMID 27901495]; bisphenol A [PMID 25181051, 27685785, 29275510, 30816183]; butanal [PMID 26079696]; calcitriol [PMID 16002434]; cisplatin [PMID 27594783]; dorsomorphin [PMID 27188386]; doxorubicin [PMID 29803840]; formaldehyde [PMID 23649840]; nickel atom [PMID 24768652]; testosterone [PMID 33359661]; trichostatin A [PMID 15901671, 24935251, 26272509, 27188386]; valproic acid [PMID 17292431, 17963808, 23179753, 24383497, 25979313, 26272509 and 1 more].